Siglech (MGI:MGI:2443256)
Organism: Mus musculus
Type: Gene Ontology causal activity model

Annotated activities:
- Siglech has cargo receptor activity; occurs in plasmacytoid dendritic cell [direct assay: PMID 16397130]
- Siglech acts causally upstream of or within receptor-mediated endocytosis (occurs in plasmacytoid dendritic cell) [direct assay: PMID 16397130]
- Siglech has not sialic acid binding [direct assay: PMID 16397130]
Other statements:
- Siglech (located in cell surface (part of plasmacytoid dendritic cell)) [direct assay: PMID 16397130]